nuclear protein NHN1
KEGG ortholog K13092
Symbol: ZC3H18

Functional classification:
* KEGG Orthology (KO) > Brite Hierarchies > Protein families: genetic information processing > Spliceosome
* Spliceosome > Common components > Common spliceosomal components > General mRNP proteins

Genes in model organisms:
* Homo sapiens (human): ZC3H18
* Mus musculus (house mouse): Zc3h18
* Drosophila melanogaster (fruit fly): CG1677
* Rattus norvegicus (rat): Zc3h18
* Danio rerio (zebrafish): zc3h18

References:
* Behzadnia N et al. Composition and three-dimensional EM structure of double affinity-purified, human prespliceosomal A complexes. EMBO J 26:1737-48 (2007) doi:10.1038/sj.emboj.7601631
